# (9S,10S)-10-Hydroxy-9-(phosphonooxy)octadecanoate
KEGG compound C15989

## Properties
* Formula: C18H37O7P
* Exact mass: 396.2277
* Mol weight: 396.46

## Reactions
* (9S,10S)-10-Hydroxy-9-(phosphonooxy)octadecanoate + H2O <=> (9S,10S)-9,10-Dihydroxyoctadecanoate + Orthophosphate (R07582, EC 3.1.3.76)

## Classification
* Lipids > FA  Fatty acyls > FA00 Other Fatty Acyls

## Cross-references
* PubChem: 47205302
* LIPIDMAPS: LMFA00000008
* NIKKAJI: J1.887.679E
